Organism: Saccharomyces cerevisiae S288C

Components:
- SPA2 (Scaffold protein SPA2, UniProt P23201)
- PEA2 (Protein PEA2, UniProt P40091)
- BUD6 (Bud site selection protein 6, UniProt P41697)
- BNI1 (Protein BNI1, UniProt P41832)
- MSB3 (GTPase-activating protein GYP3, UniProt P48566)
- MSB4 (GTPase-activating protein MSB4, UniProt Q12317)

Evidence: biological system reconstruction evidence based on inference from background scientific knowledge used in manual assertion (ECO:0005547)
References: PMID 22701052, PMID 16166638

Complex: Polarisome
Complex Portal accession: CPX-3188

Controls thepolarized (unidimensional) cell growth in yeast and other fungi. Required for tip growth and acts as a central hub for coordinating exocytosis with actin cable formation. One of the targets of polarisome is the Rab GTPase SEC4, which associates with secretory vesicles and stimulates their fusion with the exocytic sites at the plasma membrane. Thus, the primary function of polarisome appears to be guiding polarized transport and secretion along actin cables and bringing secretory vesicles to the sites of polarized growth.

Properties: SPA2 serves as the polarisome scaffold. The other components include formin BNI1, which nucleates the formation of linear actin filaments, an actin monomer–binding protein BUD6, which acts as nucleation-promoting factor, a coiled-coil protein PEA2, required for localization of the complex at sites of polarized growth, and two redundant Rab GTPase-activating proteins, MSB3 and MSB4.

Gene Ontology: polarisome (GO:0000133); vesicle targeting (GO:0006903); establishment of cell polarity (GO:0030010); establishment or maintenance of actin cytoskeleton polarity (GO:0030950)